fatty acid elongation -- saturated

Source: MetaCyc pathway diagram

Processes:
1. a trans-2-enoyl-[acyl-carrier protein] + NADH + H+ => a 2,3,4-saturated fatty acyl-[acp] + NAD+
   catalysed by: FabV; enoyl-[acyl-carrier-protein] reductase [NADH], chloroplastic
2. a malonyl-[acp] + a 2,3,4-saturated fatty acyl-[acp] + H+ => CO2 + a 3-oxoacyl-[acp] + acyl-carrier protein
   catalysed by: KASI (inhibited by cerulenin, acyl-carrier protein, iodoacetamide, thiolactomycin); fatty acid synthase; fatty acid synthase, α subunit; KASII (inhibited by cerulenin, platensimycin, thiolactomycin); 3-oxoacyl-[acyl-carrier-protein] synthase I, chloroplastic
3. NADPH + H+ + a 3-oxoacyl-[acp] => a (3R)-3-hydroxyacyl-[acyl-carrier protein] + NADP+
   catalysed by: fatty acid synthase, α subunit; RhlG; 3-oxoacyl-[acyl-carrier-protein] reductase, chloroplastic; fatty acid synthase
4. a (3R)-3-hydroxyacyl-[acyl-carrier protein] => H2O + a trans-2-enoyl-[acyl-carrier protein]
   catalysed by: 3-hydroxyacyl-[acp] dehydrase; FabZ; FabA (inhibited by 3-decynoyl-N-acetylcysteamine)
5. NADPH + a trans-2-enoyl-[acyl-carrier protein] + H+ => NADP+ + a 2,3,4-saturated fatty acyl-[acp]
   catalysed by: fatty acid synthase; fatty acid synthase, β subunit

Identifier: FASYN-ELONG-PWY
